Relations of Homo sapiens tyramine sulfate in Recon X, through Pathway Commons
These relations were computed from reaction records, so a cited paper may support only one of the underlying steps.

tyramine sulfate is produced from 3'-phosphonato-5'-adenylyl sulfate(4-) [PMID 11535246, 15293241]; tyraminium [PMID 11535246, 15293241].